phosphogluconate dehydrogenase (NADP+-dependent, decarboxylating)
EC 1.1.1.44
Class: Oxidoreductases > Acting on the CH-OH group of donors > With NAD+ or NADP+ as acceptor
Systematic name: 6-phospho-D-gluconate:NADP+ 2-oxidoreductase (decarboxylating)
Also called: phosphogluconic acid dehydrogenase; 6-phosphogluconic dehydrogenase; 6-phosphogluconic carboxylase; 6-phosphogluconate dehydrogenase (decarboxylating); 6-phospho-D-gluconate dehydrogenase

[Reaction]
  6-phospho-D-gluconate + NADP+ = D-ribulose 5-phosphate + CO2 + NADPH + H+

[Reactions in KEGG]
  6-Phospho-D-gluconate + NADP+ <=> D-Ribulose 5-phosphate + CO2 + NADPH + H+ (R01528)

[Substrates]
  6-phospho-D-gluconate; NADP+

[Products]
  D-ribulose 5-phosphate; CO2; NADPH; H+

[Pathways]
  Pentose phosphate pathway (map00030)
  Glutathione metabolism (map00480)
  Metabolic pathways (map01100)
  Biosynthesis of secondary metabolites (map01110)
  Microbial metabolism in diverse environments (map01120)

[Comment]
  The enzyme participates in the oxidative branch of the pentose phosphate pathway, whose main purpose is to produce NADPH and pentose for biosynthetic reactions. Highly specific for NADP+. cf. EC 1.1.1.343, phosphogluconate dehydrogenase (NAD+-dependent, decarboxylating).

[Orthologs]
  6-phosphogluconate dehydrogenase (PGD, gnd, K00033): human PGD; budding yeast GND2, GND1; Arabidopsis AT1G64190, AT3G02360, AT5G41670; E. coli gnd

[History]
  EC 1.1.1.44 created 1961, modified 2013

[References]
  DICKENS F and GLOCK GE. Direct oxidation of glucose-6-phosphate, 6-phosphogluconate and pentose-5-phosphates by enzymes of animal origin. Biochem J 50:81-95 (1951) PMID:14904376
  PONTREMOLI S et al. Crystalline D-gluconate 6-phosphate dehydrogenase. J Biol Chem 236:2975-80 (1961) PMID:14487824
  SCOTT DB and COHEN SS. The oxidative pathway of carbohydrate metabolism in Escherichia coli. 1. The isolation and properties of glucose 6-phosphate dehydrogenase and 6-phosphogluconate dehydrogenase. Biochem J 55:23-33 (1953) PMID:13093611
  SCOTT DB and COHEN SS. The oxidative pathway of carbohydrate metabolism in Escherichia coli. V. Isolation and identification of ribulose phosphate produced from 6-phosphogluconate by the dehydrogenase of E. coli. Biochem J 65:686-9 (1957) PMID:13426085
  Bridges RB et al. Purification and properties of an NADP-specific 6-phosphogluconate dehydrogenase  from Streptococcus faecalis. J Biol Chem 250:6093-100 (1975) PMID:238996
  Yoon H et al. Kinetic studies of Haemophilus influenzae 6-phosphogluconate dehydrogenase. Biochim Biophys Acta 994:75-80 (1989) PMID:2783298
  Zamboni N et al. The Bacillus subtilis yqjI gene encodes the NADP+-dependent 6-P-gluconate dehydrogenase in the pentose phosphate pathway. J Bacteriol 186:4528-34 (2004) PMID:15231785
